Glucosinolate biosynthesis in Crypthecodinium cohnii
Subsystem of Berzins2022 - Crypthecodinium cohnii medium scale model (BioModels MODEL2112300001), a genome-scale metabolic model of Crypthecodinium cohnii. It holds 1 reaction.

1. Leucine transaminase  mitochondrial (LEUTAm), EC 2.6.1.6, 2.6.1.42, 2.6.1.67
   2-Oxoglutarate + L-Leucine ⇌ L-Glutamate + 4-Methyl-2-oxopentanoate  (mitochondrion)
   Rhea 18324; KEGG R01090
   Note: Included by getKEGGModelForOrganism (using HMMs)